Fatty accid in plastid in Arabidopsis thaliana
Subsystem of OptFlux repository model AraGEM, a genome-scale metabolic model of Arabidopsis thaliana. It holds 1 reaction.

reaction | equation | compartment | EC | gene rule | PMID
TCP31 | Hexadecanoic acid_p [plastid] => Hexadecanoic acid_acc [accumulation] | several | - | - | -